# MARCHF8
Type: protein
Organism: Homo sapiens
Identifier: Q5T0T0
Protein name: E3 ubiquitin-protein ligase MARCHF8

Targets:
MARCHF8 destabilizes HLA-DRA by polyubiquitination at Lys244. PMID 19117940
MARCHF8 destabilizes HLA-DRB3 by polyubiquitination at Lys254. PMID 19117940
MARCHF8 destabilizes HLA-DRB4 by polyubiquitination at Lys254. PMID 19117940
MARCHF8 destabilizes SLC3A2 by polyubiquitination. PMID 21757542
MARCHF8 destabilizes CDH1 by ubiquitination. PMID 33540066
MARCHF8 down-regulates the quantity of TNFRSF10A by ubiquitination. PMID 23300075